ferulic acid
Equus caballus, Comparative Toxicogenomics Database, MeSH C004999

Effects on cell and tissue processes:
- ferulic acid inhibits the reaction [Tetradecanoylphorbol Acetate results in increased reactive oxygen species metabolic process], in Neutrophils (PMID 24060682)
